Cell type: MCE, seed
Species: Arabidopsis thaliana
Database: GreenCells
Tissue: seed

Markers from single-cell data (lncRNA) (21):
- AT4G04565 (ncRNA)
- ATHA_LNC000223
- STRG.10384
- STRG.15897
- AT3G06025 (ncRNA)
- STRG.6715
- STRG.3123
- AT1G05163 (ncRNA)
- AT2G08045 (ncRNA)
- ATHA_LNC000647
- STRG.13310
- AT4G07070 (ncRNA)
- ATHA_LNC000355
- STRG.13113
- STRG.18126
- ATHA_LNC000575
- AT2G07945 (ncRNA)
- AT1G06265 (ncRNA)
- EL0104
- AT4G01593 (ncRNA)
- AT3G06325 (ncRNA)
